Curated chemical-gene interactions, Comparative Toxicogenomics Database
Organism: Homo sapiens

The compound binds to protein:
- ADIPOQ, RORA (PMID 32278787)

Compound: photomirex (MeSH C016665)
